Organism: Homo sapiens
Source: CORUM
Cell line: 293T cells
Purification: far western blotting
Reference: PMID 7972043

Subunits (3):
- BTK (Bruton tyrosine kinase): Tyrosine-protein kinase BTK
- GNB1 (G protein subunit beta 1): Guanine nucleotide-binding protein G(I)/G(S)/G(T) subunit beta-1
- GNG2 (G protein subunit gamma 2): Guanine nucleotide-binding protein G(I)/G(S)/G(O) subunit gamma-2

Complex: BTK-GNB1-GNG2 complex
Functions: cell differentiation
Disease: Deficient expression or function of Bruton tyrosine kinase (Btk) causes human X chromosome-linked agammaglobulinemia (XLA).
